# E3 ubiquitin-protein ligase RNF38/44
KEGG ortholog K19041
Symbol: RNF38_44
EC: 2.3.2.27

Functional classification
  KEGG Orthology (KO) > Brite Hierarchies > Protein families: genetic information processing > Ubiquitin system
  Enzymes > 2. Transferases > 2.3  Acyltransferases > 2.3.2  Aminoacyltransferases > 2.3.2.27  RING-type E3 ubiquitin transferase
  Ubiquitin system > Ubiquitin ligases (E3) > Single Ring-finger type E3 > Other single Ring-finger type E3

Genes in model organisms
  Homo sapiens (human): RNF38, RNF44
  Mus musculus (house mouse): Rnf44, Rnf38
  Drosophila melanogaster (fruit fly): mura
  Rattus norvegicus (rat): Rnf38, Rnf44
  Danio rerio (zebrafish): rnf38, rnf44

References
  Sheren JE and Kassenbrock CK. RNF38 encodes a nuclear ubiquitin protein ligase that modifies p53. Biochem Biophys Res Commun 440:473-8 (2013) doi:10.1016/j.bbrc.2013.08.031
